Organism: Escherichia coli K-12 MG1655
Location: Cell inner membrane; Multi-pass membrane protein
General function: Involved in sugar:hydrogen symporter activity
Specific function: The phosphoenolpyruvate-dependent sugar phosphotransferase system (PTS), a major carbohydrate active -transport system, catalyzes the phosphorylation of incoming sugar substrates concomitant with their translocation across the cell membrane

Metabolites
D-Fructose

Gene Ontology
Component: cell part; integral to membrane; intrinsic to membrane; membrane; membrane part
Function: carbohydrate transmembrane transporter activity; cation transmembrane transporter activity; cation:sugar symporter activity; ion transmembrane transporter activity; protein-N(PI)-phosphohistidine-sugar phosphotransferase activity; solute:cation symporter activity; substrate-specific transmembrane transporter activity; sugar:hydrogen symporter activity; transmembrane transporter activity; transporter activity
Process: carbohydrate transport; establishment of localization; phosphoenolpyruvate-dependent sugar phosphotransferase system; transport

References
PMID 9278503, PMID 15919996, PMID 16738553, PMID 9205837

Protein: Fructose-like permease IIC component 1 (fryC, b2386, UniProt P77579); also called PTS system fructose-like EIIC component 1